Organism: Homo sapiens

Regulation collected from pathway and interaction resources:
1. Binding partners, no direction known: RASSF1 [HPRD, SPIKE; PMID 16169070]

Intercellular roles and location: intracellular

Target: NUDT10
Identifier: Q8NFP7
Protein name: Diphosphoinositol polyphosphate phosphohydrolase 3-alpha